Fe(III)-{di[N-(2,3-dihydroxybenzoyl)-L-seryl]-N-(C-5-[deoxy-beta-D-glucosyl]-2,3-dihydroxybenzoyl)-L-serine} (cpd38457) in ModelSEED biochemistry

formula C36H32FeN3O21, charge -4; SMILES O=C1N[C@H](C(=O)[O-])COC(=O)[C@@H]2COC(=O)[C@H](CO)NC(=O)c3cccc4c3[O][Fe-3]35([O]c6cc([C@@H]7O[C@H](CO)[C@@H](O)[C@H](O)[C@H]7O)cc1c6[O]3)([O]4)[O]c1cccc(c1[O]5)C(=O)N2; InChIKey RMPVXFYPPIKQLJ-LNWNQGHSSA-M

Synonyms: Fe3+-[O-3-{O-3-[N-(2,3-dihydroxybenzoyl)-L-seryl]-N-(2,3-dihydroxybenzoyl)-L-seryl}-N-(2,3-dihydroxy-5-C-deoxyglucosyl-benzoyl)-L-serine] complex; iron(III)-[monoglucosyl-(2,3-dihydroxybenzoylserine)3] complex

MetaCyc CPD-21611; ChEBI 143774

Formed in:
- H2O + Fe(III)-C-5-deoxy-beta-D-glucosyl-enterobactin <=> H+ + Fe(III)-{di[N-(2,3-dihydroxybenzoyl)-L-seryl]-N-(C-5-[deoxy-beta-D-glucosyl]-2,3-dihydroxybenzoyl)-L-serine} (rxn54863)
Consumed in:
- H2O + 2 H+ + Fe(III)-{di[N-(2,3-dihydroxybenzoyl)-L-seryl]-N-(C-5-[deoxy-beta-D-glucosyl]-2,3-dihydroxybenzoyl)-L-serine} <=> 2,3-Dihydroxy-N-benzoyl-L-serine + Fe(III)-{N-(2,3-dihydroxybenzoyl)-L-seryl-N-(C-5-[deoxy-beta-D-glucosyl]-2,3-dihydroxybenzoyl)-L-serine} (rxn54866)